putrescine biosynthesis III

Organism: Escherichia coli K-12 MG1655
Source: EcoCyc 27.1

Reaction steps:
1. H+ + L-ornithine => CO2 + putrescine (EC 4.1.1.17; ORNDECARBOX-RXN)
   enzyme: ornithine decarboxylase, encoded by speC (b2965); cofactors: pyridoxal 5'-phosphate; activated by GTP, anti-antizyme; inhibited by antizyme (noncompetitive), ppGpp, L-threonine 3-O-phosphate (noncompetitive), monofluoromethylornithine, monofluoromethylputrescine, 3-phospho-L-serine (noncompetitive), spermidine (competitive), O-phospho-L-tyrosine (noncompetitive), putrescine (competitive); Km L-ornithine 5600 µM; evidence: experimental, PMID 368795, 15587
   enzyme: ornithine decarboxylase, encoded by speF (b0693); cofactors: pyridoxal 5'-phosphate; activated by GDP, pppGpp, GTP, ppGpp; inhibited by spermidine, putrescine; Km L-ornithine 3600 µM; evidence: experimental, PMID 240388, 1939141, 21957966, 15587. Note: The enzyme was purified from E. coli UW44 [PMID 240388, 15587].

Genes (2): speC, speF

Identifier: PWY-46
Synonyms: ODC pathway
Pathway class: Putrescine Biosynthesis
Part of: superpathway of polyamine biosynthesis I
Linked pathways: L-ornithine -> transport of L-ornithine; putrescine -> spermidine biosynthesis I
Evidence: experimental

Summary:
General Background

Polyamines (the most common of which are putrescine, spermidine and spermine) are a group of positively charged organic polycations that are involved in many biological processes including binding to nucleic acids, stabilizing membranes, and stimulating several enzymes [PMID 3157043, 4873311, 1409623, 2185470]. Putrescine and spermidine are found in all domains of life and are the major polyamines in bacteria. Spermine is found mostly in eukaryotes. While polyamines are essential for normal cell growth, their specific molecular functions in vivo remain poorly understood [PMID 3157043]. Polyamines have been proposed to stimulate cell growth in Escherichia coli through stimulation of protein synthesis (reviewed in [PMID 16428314]. In E. coli deletion of all genes involved in polyamine biosynthesis resulted in a 40-50% reduced growth rate in amine-free medium under aerobic conditions, although polyamines were required for growth of this strain under strictly anaerobic conditions [PMID 19542271]. 

Putrescine can be formed either directly from L-ornithine by ornithine decarboxylase (ODC) (this pathway) or indirectly from L-arginine by arginine decarboxylase (ADC) (see pathway putrescine biosynthesis I which is also found in E. coli, and putrescine biosynthesis II found in other bacteria and plants). Both the ODC and ADC pathways have been demonstrated in mammals [PMID 11804860, 14738999] and higher plants [PMID 11537482]. In bacteria the ODC and ADC pathways are common and are often found in the same organism ([PMID 3157043] and reviewed in [PMID 16432742]).

Enteric bacteria possess two forms of ornithine decarboxylase, a biosynthetic (constitutive) form shown in this pathway which is apparently present in all strains of Escherichia coli, and a biodegradative (inducible) form (see inducible ornithine decarboxylase) which is present in some strains of E. coli [PMID 3157043, 1939141]. Other bacteria such as Pseudomonas aeruginosa appear to have only a single ornithine decarboxylase which is regulated in a complex manner to ensure proper expression for both polyamine biosynthesis and degradation.

About This Pathway

L-ornithine can be decarboxylated to putrescine for two purposes, either anabolically for the generation of putrescine itself and putrescine as a precursor of spermidine (this pathway), or catabolically as a carbon and nitrogen source. In the anabolic ODC pathway shown here putrescine is generated from L-ornithine in a single reaction by the biosynthetic ornithine decarboxylase encoded by gene speC. Experiments have demonstrated that E. coli K-12 cells can take up radiolabeled ornithine and convert to putrescine via this pathway [PMID 5330264]. In the catabolic ODC pathway shown in superpathway of ornithine degradation putrescine is generated in the first reaction by the degradative ornithine decarboxylase encoded by gene speF.

Biosynthetic ornithine decarboxylase is inhibited by both putrescine and spermidine, and is activated by GTP and other nucleotides [PMID 4370496]. The synthetic compound difluoromethylornithine is an irreversible inhibitor of most ornithine decarboxylases [PMID 6421528] although the E. coli enzyme is not inhibited by this compound [PMID 6800359]. As indicated in the pathway link, spermidine is biosynthesized from putrescine and decarboxylated S-adenosylmethionine in a reaction catalyzed by the product of gene speE (reviewed in [PMID 16432742]).

Review: Charlier, D. and N. Glansdorff (2004) "Biosynthesis of Arginine and Polyamines." EcoSal 3.6.1.10
